Pathway: XMP biosynthesis via de novo pathway
Organism: Tritrichomonas foetus (Trichomonas foetus) (Tritrichomonas suis)

Class: Purine metabolism

Sub-pathway: XMP from IMP
Step 1 of 1: Inosine-5'-monophosphate dehydrogenase, gene IMPDH, UniProt P50097, EC 1.1.1.205
  IMP + NAD(+) + H2O = XMP + NADH + H(+) [RHEA:11708]
  Cofactors: K(+)
  Regulation: Mycophenolic acid (MPA) is a non-competitive inhibitor that prevents formation of the closed enzyme conformation by binding to the same site as the amobile flap. In contrast, mizoribine monophosphate (MZP) is a competitive inhibitor that induces the closed conformation. MPA is a potent inhibitor of mammalian IMPDHs but a poor inhibitor of the bacterial enzymes. MZP is a more potent inhibitor of bacterial IMPDH.
  Location: Cytoplasm
  Function: Catalyzes the conversion of inosine 5'-phosphate (IMP) to xanthosine 5'-phosphate (XMP), the first committed and rate-limiting step in the de novo synthesis of guanine nucleotides, and therefore plays an important role in the regulation of cell growth. Could also have a single-stranded nucleic acid-binding activity and could play a role in RNA and/or DNA metabolism.
  Evidence for the pathway: by sequence model
